A drug

## Properties
Formula: C6494H9978N1718O2014S46
Exact mass: 145725.8326
Mol weight: 145816.08
Type: Monoclonal antibody

## Efficacy
Antirheumatic, Anti-CD20 antibody

## Diseases
Multiple sclerosis

## Targets
CD20

## Pathways of the targets
Hematopoietic cell lineage (hsa04640)

Name of this drug: Ocrelizumab (USAN)
KEGG drug D05218
Also called: Ocrelizumab (genetical recombination) (JAN); Ocrevus (TN)

## Classification
Anatomical Therapeutic Chemical (ATC) classification > L ANTINEOPLASTIC AND IMMUNOMODULATING AGENTS > L04 IMMUNOSUPPRESSANTS > L04A IMMUNOSUPPRESSANTS > L04AG Monoclonal antibodies > L04AG08 Ocrelizumab
USP drug classification > Central Nervous System Agents > Multiple Sclerosis Agents > Ocrelizumab
USP drug classification > Central Nervous System Agents > Multiple Sclerosis Agents > Ocrelizumab/ Hyaluronidase
Target-based classification of drugs > Cell surface molecules and ligands > Other cell surface molecules > CD molecules > CD20
New drug approvals in the USA [br08319.html] > New molecular entities and new therapeutic biological products
New drug approvals in Europe [br08329.html] > European public assessment reports (EPAR) authorised medicine
New drug approvals in the USA, Europe and Japan [br08328.html] > Approval dates by FDA, EMA and PMDA

## Comment
Treatment of rheumatoid arthritis
ATC code: L04AG08
Product: D05218<US>

## Cross-references
CAS: 637334-45-3
PubChem: 47206937
» Japanese version   » Back
